Relations of Homo sapiens IQCF3 in Comparative Toxicogenomics Database, through Pathway Commons

IQCF3 is affected by 2-palmitoylglycerol [PMID 37199045]; benzo[a]pyrene [PMID 27901495]; valproic acid [PMID 29154799].